Automatic matches of the figure's words to Homo sapiens gene names (unchecked): MIR613, WBP2, ITCH, DDX17, DDX5, DGCR8, DROSHA
Automatic matches of the figure's words to Mus musculus gene names (unchecked): Wbp2, Mir206, Itch, Lats1, Lats2, Ddx17, Ddx5, Dgcr8, Drosha, Ds

Caption: Regulation of WBP2 by the Hippo signalling pathway. (A) Overview of the modes of action of how WBP2 can be regulated by Hippo pathway in cancer. In the nucleus, WBP2 negatively regulates miRNA biogenesis through its interaction with MPC components, hence disrupting the MPC complex and its miRNA processing capacity. On the other hand, the nuclear accumulation of YAP and the activation of MST maintains the high expression of Dicer. Pre-miRNAs are processed by Dicer in the cytosol to mature miRNAs in turns target WBP2. Some miRNAs known to target WBP2 include miR-19a/b, miR-23a, miR-27a, miR-206, miR-485 and miR-613. WBP2 level is also regulated by proteasomal degradation where the interaction of WBP2 with ITCH via the WW-PPxY domain facilitates the ubiquitin-mediated proteasomal degradation of WBP2. ITCH E3 ubiquitin ligase promotes the ubiquitin-mediated proteasomal degradation of LATS. (B) A positive feedback loop in the regulation of WBP2 and the Hippo signalling pathway drives cancer progression. Created with BioRender.com.
Paper: Reciprocal Regulation of Hippo and WBP2 Signalling—Implications in Cancer Therapy. Yvonne Xinyi Lim, et al. Cells. 2021 Nov;10(11):3130. PMC8625973, F7
Pathway figure: Reciprocal Regulation of Hippo and WBP2 Signalling—Implications in Cancer Therapy
